Organism: Homo sapiens
Specific function: Sodium-dependent lysophosphatidylcholine (LPC) symporter, which plays an essential role for blood-brain barrier formation and function (PubMed:24828040). Specifically expressed in endothelium of the blood-brain barrier of micro-vessels and transports LPC into the brain (By similarity). Transport of LPC is essential because it constitutes the major mechanism by which docosahexaenoic acid (DHA), an omega-3 fatty acid that is essential for normal brain growth and cognitive function, enters the brain (PubMed:26005868). Transports LPC carrying long-chain fatty acids such LPC oleate and LPC palmitate with a minimum acyl chain length of 14 carbons (By similarity). Does not transport docosahexaenoic acid in unesterified fatty acid (By similarity). Specifically required for blood-brain barrier formation and function, probably by mediating lipid transport (By similarity). Not required for central nervous system vascular morphogenesis (By similarity). Acts as a transporter for tunicamycin, an inhibitor of asparagine-linked glycosylation (PubMed:21677192). In placenta, acts as a receptor for ERVFRD-1/syncytin-2 and is required for trophoblast fusion (PubMed:18988732, PubMed:23177091).

Associated metabolites
Lysophosphatidylcholine

Gene Ontology
Biological process: cognition; hippocampus development; transcytosis; regulation of multicellular organism growth; lipid transport across blood-brain barrier; carbohydrate transport; establishment of blood-brain barrier; negative regulation of fatty acid beta-oxidation; maintenance of blood-brain barrier; energy homeostasis; organic substance transport; lysophospholipid transport; photoreceptor cell outer segment organization; transport across blood-brain barrier; retinal pigment epithelium development; retina morphogenesis in camera-type eye; regulation of phosphatidylserine metabolic process; regulation of phosphatidylethanolamine metabolic process; regulation of phosphatidylcholine metabolic process; regulation of neuron projection arborization; regulation of dendrite development; fatty acid transport; photoreceptor cell morphogenesis; motor behavior; phosphatidylcholine biosynthetic process; lysophospholipid translocation; brain development; very-low-density lipoprotein particle assembly; positive regulation of cell growth; positive regulation of triglyceride biosynthetic process; cellular response to starvation; long-chain fatty acid transport
Cellular component: endoplasmic reticulum membrane; integral to membrane; integral to plasma membrane; plasma membrane
Molecular function: symporter activity; oleate transmembrane transporter activity; lysophosphatidylcholine flippase activity; lysophospholipid:sodium symporter activity; long-chain fatty acid transporter activity; fatty acid transporter activity

References
PMID 14702039, PMID 15489334, PMID 16710414, PMID 12975309, PMID 16303743, PMID 15498874, PMID 15221005, PMID 26005868, PMID 18694395, PMID 18988732, PMID 21677192, PMID 24828040, PMID 26005865

Protein: Sodium-dependent lysophosphatidylcholine symporter 1 (gene MFSD2A, UniProt Q8NA29, HMDBP13909); also called NLS1, Sodium-dependent LPC symporter 1, Major facilitator superfamily domain-containing protein 2A